# Promotion of microtubule growth
KEGG network element N01553, Homo sapiens
Type: Reference

[Definition]
(CLIP1,CLIP2)+(CLASP1,CLASP2) == EB1 == microtubule

[Steps]
1) (CLIP1,CLIP2)+(CLASP1,CLASP2) ((CLIP1, CLIP2)+(CLASP1, CLASP2)) forms a complex with EB1 (MAPRE1).
2) EB1 forms a complex with microtubule ((TUBA1A, TUBA1B, TUBA1C, TUBA3C, TUBA3D, TUBA3E, TUBA4A, TUBA8)+(TUBB, TUBB1, TUBB2A, TUBB2B, TUBB3, TUBB4A, TUBB4B, TUBB6, TUBB8)).

[Genes]
CLIP1; CAP-Gly domain containing linker protein 1 (GeneID 6249)
CLIP2; CAP-Gly domain containing linker protein 2 (GeneID 7461)
CLASP1; cytoplasmic linker associated protein 1 (GeneID 23332)
CLASP2; cytoplasmic linker associated protein 2 (GeneID 23122)
MAPRE1; microtubule associated protein RP/EB family member 1 (GeneID 22919)
TUBA1A; tubulin alpha 1a (GeneID 7846)
TUBA1B; tubulin alpha 1b (GeneID 10376)
TUBA1C; tubulin alpha 1c (GeneID 84790)
TUBA3C; tubulin alpha 3c (GeneID 7278)
TUBA3D; tubulin alpha 3d (GeneID 113457)
TUBA3E; tubulin alpha 3e (GeneID 112714)
TUBA4A; tubulin alpha 4a (GeneID 7277)
TUBA8; tubulin alpha 8 (GeneID 51807)
TUBB; tubulin beta class I (GeneID 203068)
TUBB1; tubulin beta 1 class VI (GeneID 81027)
TUBB2A; tubulin beta 2A class IIa (GeneID 7280)
TUBB2B; tubulin beta 2B class IIb (GeneID 347733)
TUBB3; tubulin beta 3 class III (GeneID 10381)
TUBB4A; tubulin beta 4A class IVa (GeneID 10382)
TUBB4B; tubulin beta 4B class IVb (GeneID 10383)
TUBB6; tubulin beta 6 class V (GeneID 84617)
TUBB8; tubulin beta 8 class VIII (GeneID 347688)

[Network maps]
Regulation of kinetochore-microtubule interactions (nt06515)

[References]
Monda JK and Cheeseman IM. The kinetochore-microtubule interface at a glance. J Cell Sci 131:jcs214577 (2018) doi:10.1242/jcs.214577
Aher A et al. CLASP Suppresses Microtubule Catastrophes through a Single TOG Domain. Dev Cell 46:40-58.e8 (2018) doi:10.1016/j.devcel.2018.05.032
Mimori-Kiyosue Y et al. CLASP1 and CLASP2 bind to EB1 and regulate microtubule plus-end dynamics at the cell cortex. J Cell Biol 168:141-53 (2005) doi:10.1083/jcb.200405094
